Pathway: 2-deoxy-D-ribose 1-phosphate degradation
Organism: Escherichia coli O139:H28 (strain E24377A / ETEC)

Class: Carbohydrate degradation

Sub-pathway: D-glyceraldehyde 3-phosphate and acetaldehyde from 2-deoxy-alpha-D-ribose 1-phosphate
Step 1 of 2: Phosphopentomutase, gene deoB (EcE24377A_4982), UniProt A7ZVS6, EC 5.4.2.7
  2-deoxy-alpha-D-ribose 1-phosphate = 2-deoxy-D-ribose 5-phosphate [RHEA:27658]
  alpha-D-ribose 1-phosphate = D-ribose 5-phosphate [RHEA:18793]
  Cofactors: Mn(2+)
  Location: Cytoplasm
  Function: Isomerase that catalyzes the conversion of deoxy-ribose 1-phosphate (dRib-1-P) and ribose 1-phosphate (Rib-1-P) to deoxy-ribose 5-phosphate (dRib-5-P) and ribose 5-phosphate (Rib-5-P), respectively.
  Evidence for the pathway: by sequence model
Step 2 of 2: Deoxyribose-phosphate aldolase, gene deoC (EcE24377A_4980), UniProt A7ZVS4, EC 4.1.2.4
  2-deoxy-D-ribose 5-phosphate = D-glyceraldehyde 3-phosphate + acetaldehyde [RHEA:12821]
  Location: Cytoplasm
  Function: Catalyzes a reversible aldol reaction between acetaldehyde and D-glyceraldehyde 3-phosphate to generate 2-deoxy-D-ribose 5-phosphate.
  Evidence for the pathway: by sequence model
